Curated chemical-gene interactions, Comparative Toxicogenomics Database
Organism: Mus musculus

Interactions in context:
- [the compound results in increased activity of NR1I3 protein] which results in increased expression of ABCC3 mRNA (PMID 15833929)

Compound: phenobarbital quinidine (MeSH C033457)
